Data on one enzyme class from the literature (BRENDA) (part 3 of 7)
Reaction: Selective cleavage of Gln-/-Gly bond in the poliovirus polyprotein. In other picornavirus reactions Glu may be substituted for Gln, and Ser or Thr for Gly

Bjorndahl, T.C.; Andrew, L.C.; Semenchenko, V.; Wishart, D.S. NMR solution structures of the apo and peptide-inhibited human rhinovirus 3C protease (Serotype 14): structural and dynamic comparison (2007), Biochemistry, 46, 12945-12958.
Organisms: Human rhinovirus sp.
Inhibitors (-): acetyl-LEALFQ-ethylpropionate
Cloning: expressed in Escherichia coli BL2 1 (DE3) pLysS cells
Purification: Q-Sepharose column chromatography and BioGel hydroxyapatite column chromatography

Wanga, Q.M.; Chen, S.H. Human rhinovirus 3C protease as a potential target for the development of antiviral agents (2007), Curr. Protein Pept. Sci., 8, 19-27.
Organisms: Human rhinovirus sp.
Substrates and products: cAMP-responsible element binding protein + H2O -> ?; histone H3 protein + H2O -> ?; TATA binding protein + H2O -> ?; transcription factor OCT-1 + H2O -> ?
Cofactors: 3C protease requires neither cofactors nor metals for activity
Metals and ions: SO42- (activates at high concentrations)
Molecular weight: 20000 Da (SDS-PAGE)
Temperature range: 22-37 °C
Organic solvents: 3C protease activity is insensitive against up to 10% organic solvents

Curry, S.; Roque-Rosell, N.; Zunszain, P.A.; Leatherbarrow, R.J. Foot-and-mouth disease virus 3C protease: Recent structural and functional insights into an antiviral target (2006), Int. J. Biochem. Cell Biol., 39, 1-6.
Organisms: Foot-and-mouth disease virus
Substrates and products: picornavirus polyprotein + H2O -> hydrolyzed picornavirus polyprotein

Soderholm, J.; Sallberg, M. A complete mutational fitness map of the hepatitis C virus nonstructural 3 protease: Relation to recognition by cytotoxic T lymphocytes (2006), J. Infect. Dis., 194, 1724-1728.
Organisms: Hepacivirus C

Yin, J.; Cherney, M.M.; Bergmann, E.M.; Zhang, J.; Huitema, C.; Pettersson, H.; Eltis, L.D.; Vederas, J.C.; James, M.N. An episulfide cation (thiiranium ring) trapped in the active site of HAV 3C proteinase inactivated by peptide-based ketone inhibitors (2006), J. Mol. Biol., 361, 673-686.
Organisms: Hepatovirus A
Inhibitors (-): N-acetyl-L-leucyl-alanyl-alanyl-(N,N-dimethyl)-glutamine-(1,4-dioxo-3,4-dihydro-1H-phthalazin-2-yl)methyl ketone; N-acetyl-L-leucyl-alanyl-alanyl-(N,N-dimethyl)-glutamine-fluoromethyl ketone; N-acetyl-L-leucyl-phenylalanyl-phenylalanyl-glutamate-fluoromethyl ketone
Crystal structure: in complex with inhibitors N-acetyl-L-leucyl-alanyl-alanyl-(N,N-dimethyl)-glutamine-fluoromethyl ketone, N-acetyl-L-leucyl-phenylalanyl-phenylalanyl-glutamate-fluoromethyl ketone, and N-acetyl-L-leucyl-alanyl-alanyl-(N,N-dimethyl)-glutamine-(1,4-dioxo-3,4-dihydro-1H-phthalazin-2-yl)methyl ketone

Sweeney, T.R.; Roque-Rosell, N.; Birtley, J.R.; Leatherbarrow, R.J.; Curry, S. Structural and mutagenic analysis of foot-and-mouth disease virus 3C protease reveals the role of the beta-ribbon in proteolysis (2007), J. Virol., 81, 115-124.
Organisms: Foot-and-mouth disease virus, Foot-and-mouth disease virus A1061
Variants: C142A (mutant shows reduced activity) [Foot-and-mouth disease virus]; C142L (mutant shows increased activity) [Foot-and-mouth disease virus]; C142S (mutation has no effect onsubstrate specificity but drastically reduces the proteolytic activity of the enzyme to less than 1% of the wild type activity) [Foot-and-mouth disease virus]; C142T (mutant shows reduced activity) [Foot-and-mouth disease virus]; C142V (mutant shows reduced activity) [Foot-and-mouth disease virus]; C95K/C142S (both mutations are required to make the recombinant enzyme soluble) [Foot-and-mouth disease virus]
Crystal structure: sitting drop vapour diffusion method with 16 to 22% polyethylene glycol 4000, 100 mM Tris HCl (pH 8.5), and 2 mM sodium acetate [Foot-and-mouth disease virus]
Cloning: expressed in Escherichia coli BL21(DE3) cells [Foot-and-mouth disease virus]
Purification: TALON resin chromatography and by gel filtration [Foot-and-mouth disease virus]

Zheng, M.; Jin, N.; Zhang, H.; Jin, M.; Lu, H.; Ma, M.; Li, C.; Yin, G.; Wang, R.; Liu, Q. Construction and immunogenicity of a recombinant fowlpox virus containing the capsid and 3C protease coding regions of foot-and-mouth disease virus (2006), J. Virol. Methods, 136, 230-237.
Organisms: Foot-and-mouth disease virus, Foot-and-mouth disease virus O/NY00
Cloning: expressed in CEF cells infected with the recombinant fowlpox virus vUTAL3CP1 containing the 3C protease coding regions of foot-and-mouth-disease virus [Foot-and-mouth disease virus]

Maugeri, C.; Alisi, M.A.; Apicella, C.; Cellai, L.; Dragone, P.; Fioravanzo, E.; Florio, S.; Furlotti, G.; Mangano, G.; Ombrato, R.; Luisi, R.; Pompei, R.; Rincicotti, V.; Russo, V.; Vitiello, M.; Cazzolla, N. New anti-viral drugs for the treatment of the common cold (2008), Bioorg. Med. Chem., 16, 3091-3107.
Organisms: Human rhinovirus sp.
Natural substrates and products: Thr-Gly-Leu-Phe-Gln-Gly-Pro + H2O -> Thr-Gly-Leu-Phe-Gln + Gly-Pro
Substrates and products: Glu-Ala-Leu-Phe-Gln-4-nitroanilide + H2O -> Glu-Ala-Leu-Phe-Gln + 4-nitroaniline
Inhibitors (-): 3-(benzylamino)-5-[1-N-hydroxyethanimidoyl]benzamide; 3-(bromoacetyl)-5-(naphth-2-ylmethyl)benzamide (12% inhibition at inhibitor concentration of 100 nM, 39% inhibition at inhibitor concentration of 1 microM, 83% inhibition at inhibitor concentration of 0.01 mM, 700 nM enzyme); 3-(bromoacetyl)benzamide (4% inhibition at inhibitor concentration of 100 nM, 23% inhibition at inhibitor concentration of 1 microM, 85% inhibition at inhibitor concentration of 0.01 mM, 700 nM enzyme); 3-(chloroacetyl)-5-(naphth-2-ylmethyl)benzamide (25% inhibition at inhibitor concentration of 100 nM, 61% inhibition at inhibitor concentration of 1 microM, 81% inhibition at inhibitor concentration of 0.01 mM, 700 nM enzyme); 3-(chloroacetyl)benzamide; 3-(dibromoacetyl)-5-(naphth-2-ylmethyl)benzamide; 3-(dibromoacetyl)benzamide; 3-(dichloroacetyl)benzamide; 3-(difluoroacetyl)-5-[(phenylcarbonyl)amino]benzamide; 3-(difluoroacetyl)benzamide; 3-(trifluoroacetyl)benzamide (no inhibition of 3CP); 3-(trifluoroacetyl)benzonitrile; 3-acetyl-5-(5,8-dihydronaphthalen-2-ylmethyl)benzamide; 3-acetyl-5-(naphth-1-ylcarbamoyl)benzoic acid; 3-acetyl-5-(phenylcarbamoyl)benzoic acid; 3-acetyl-5-benzylbenzamide; 3-acetylbenzamide; 3-benzyl-5-(bromoacetyl)benzamide (0% inhibition at inhibitor concentration of 100 nM, 30% inhibition at inhibitor concentration of 1 microM, 68% inhibition at inhibitor concentration of 0.01 mM, 700 nM enzyme); 3-benzyl-5-(chloroacetyl)benzamide (14% inhibition at inhibitor concentration of 100 nM, 79% inhibition at inhibitor concentration of 1 microM, 91% inhibition at inhibitor concentration of 0.01 mM, 700 nM enzyme); 3-benzyl-5-(dibromoacetyl)benzamide (14% inhibition at inhibitor concentration of 100 nM, 27% inhibition at inhibitor concentration of 1 microM, 75% inhibition at inhibitor concentration of 0.01 mM, 700 nM enzyme); 3-benzyl-5-(difluoroacetyl)benzamide; 4-(bromoacetyl)isoindolin-1-one; 4-acetylisoindolin-1-one; 4-bromoisoindolin-1-one; 5-(bromoacetyl)-N-2-naphthylisophthalamide (5% inhibition at inhibitor concentration of 100 nM, 19% inhibition at inhibitor concentration of 1 microM, 80% inhibition at inhibitor concentration of 0.01 mM, 700 nM enzyme); 5-(bromoacetyl)-N-phenylisophthalamide (8% inhibition at inhibitor concentration of 100 nM, 27% inhibition at inhibitor concentration of 1 microM, 86% inhibition at inhibitor concentration of 0.01 mM, 700 nM enzyme); 5-(dibromoacetyl)-N-2-naphthylisophthalamide; 5-(dibromoacetyl)-N-phenylisophthalamide; 5-acetyl-N-(naphthalen-1-yl)benzene-1,3-dicarboxamide; 5-acetyl-N-phenylbenzene-1,3-dicarboxamide; 6-(bromoacetyl)isoindolyn-1-one (0% inhibition at inhibitor concentration of 100 nM, 25% inhibition at inhibitor concentration of 1 microM, 70% inhibition at inhibitor concentration of 0.01 mM, 700 nM enzyme); 6-acetylisoindolin1-one; 6-bromoisoindolin-1-one; AG7088 (inhibits all 48 serotypes of rhinoviruses); AL21-01 (Agouron aldehydic compound, 8% inhibition at inhibitor concentration of 100 nM, 75% inhibition at inhibitor concentration of 1 microM, 92% inhibition at inhibitor concentration of 0.01 mM, 700 nM enzyme); dimethyl 5-acetylbenzene-1,3-dicarboxylate; ethyl 3-amino-5-[1-(hydroxyamino)ethyl]benzoate; methyl 3-benzamido-5-{2,2-difluoro-1-[(2-methoxyethoxy)methoxy]ethenyl}benzoate; methyl 3-benzyl-5-bromobenzoate; methyl 3-bromo-5-(5,8-dihydronaphthalen-2-ylmethyl)benzoate; methyl 3-bromo-5-{2,2-difluoro-1-[(2-methoxyethoxy)methoxy]ethenyl}benzoate; methyl-3-(benzylamino)-5-carbamoylbenzoate; methyl-3-amino-5-carbamoylbenzoate; methyl-3-carbamoyl-5-(dibenzylamino)benzoate; methyl-3-{2,2-difluoro-1-[(2-methoxyethoxy)methoxy]ethenyl}-5-{[(trifluoromethyl)sulfonyl]oxy}benzoate
pH optimum: 7.5 (assay at)
Temperature optimum: 30 °C (assay at)
Application: drug development (3CP is an optimal target for the development of anti-viral agents)

Huitema, C.; Zhang, J.; Yin, J.; James, M.N.; Vederas, J.C.; Eltis, L.D. Heteroaromatic ester inhibitors of hepatitis A virus 3C proteinase: Evaluation of mode of action (2008), Bioorg. Med. Chem., 16, 5761-5777.
Organisms: Hepatovirus A
Substrates and products: (E)-5-chloropyridin-3-yl 3-(furan-2-yl)acrylate + H2O -> ? (slowly turned over); 5-bromopyridin-3-yl furan-3-carboxylate + H2O -> ? (slowly turned over); 5-chloropyridin-3-yl furan-2-carboxylate + H2O -> ? (slowly turned over); abz-SVTLQSGY(NO2)R + H2O -> ? (fluorogenic substrate); acetyl-ELRTQSFS-NH2 + H2O -> ?; dabcyl-GLRTQSND(EDANS)G + H2O -> ? (fluorogenic substrate)
Inhibitors (-): (5-bromopyridin-3-yl)methyl furan-2-carboxylate (67% inhibition at 10 microM inhibitor concentration); (E)-5-chloropyridin-3-yl 3-(furan-2-yl)acrylate (83% inhibition at 10 microM inhibitor concentration, above 90% inhibition at 1 microM inhibitor concentration, 43% inhibition at 0.25 microM inhibitor concentration); 2-chloropyridin-3-yl thiophene-2-carboxylate (11% inhibition at 10 microM inhibitor concentration); 2-methylpyridin-3-yl thiophene-2-carboxylate (below 10% inhibition at 10 microM inhibitor concentration, below 10% inhibition at 1 microM inhibitor concentration); 2-pyridin-3-yl-1-thiophen-2-ylethanone (10% inhibition at 10 microM inhibitor concentration); 3-chloro-5-(furan-2-ylmethoxy)pyridine (below 10% inhibition at 10 microM inhibitor concentration); 3-chlorophenyl furan-2-carboxylate (11% inhibition at 10 microM inhibitor concentration); 5-bromopyridin-3-yl furan-3-carboxylate (inhibition not detected at 10 microM inhibitor concentration, above 90% inhibition at 1 microM inhibitor concentration, 87% inhibition at 0.25 microM inhibitor concentration); 5-chloropyridin-3-yl 1,3-thiazole-4-carboxylate (above 90% inhibition at 10 microM inhibitor concentration, 85% inhibition at 1 microM inhibitor concentration, 37% inhibition at 0.25 microM inhibitor concentration); 5-chloropyridin-3-yl 1-benzofuran-2-carboxylate (above 90% inhibition at 10 microM inhibitor concentration, above 90% inhibition at 1 microM inhibitor concentration, below 10% inhibition at 0.25 microM inhibitor concentration); 5-chloropyridin-3-yl 1-benzothiophene-2-carboxylate (above 90% inhibition at 10 microM inhibitor concentration, 47% inhibition at 1 microM inhibitor concentration); 5-chloropyridin-3-yl 1-naphthoate (above 90% inhibition at 10 microM inhibitor concentration, 30% inhibition at 1 microM inhibitor concentration); 5-chloropyridin-3-yl 1H-benzo[d]imidazole-5-carboxylate (82% inhibition at 10 microM inhibitor concentration, 75% inhibition at 1 microM inhibitor concentration, 32% inhibition at 0.25 microM inhibitor concentration); 5-chloropyridin-3-yl 1H-benzo[d][1,2,3]triazole-5-carboxylate (above 90% inhibition at 10 microM inhibitor concentration); 5-chloropyridin-3-yl 1H-imidazole-4-carboxylate (33% inhibition at 10 microM inhibitor concentration, 47% inhibition at 1 microM inhibitor concentration, 34% inhibition at 0.25 microM inhibitor concentration); 5-chloropyridin-3-yl 1H-indole-2-carboxylate (80% inhibition at 10 microM inhibitor concentration, 58% inhibition at 1 microM inhibitor concentration); 5-chloropyridin-3-yl 1H-indole-3-carboxylate (13% inhibition at 10 microM inhibitor concentration); 5-chloropyridin-3-yl 1H-indole-5-carboxylate (87% inhibition at 10 microM inhibitor concentration, 60% inhibition at 1 microM inhibitor concentration, 22% inhibition at 0.25 microM inhibitor concentration); 5-chloropyridin-3-yl 1H-pyrazole-4-carboxylate (56% inhibition at 10 microM inhibitor concentration, 21% inhibition at 1 microM inhibitor concentration); 5-chloropyridin-3-yl 2,6-dichloro-5-fluoronicotinate (44% inhibition at 10 microM inhibitor concentration, 19% inhibition at 1 microM inhibitor concentration); 5-chloropyridin-3-yl 2-chlorobenzoate (above 90% inhibition at 10 microM inhibitor concentration, 67% inhibition at 1 microM inhibitor concentration, 23% inhibition at 0.25 microM inhibitor concentration); 5-chloropyridin-3-yl 2-methoxybenzoate (85% inhibition at 10 microM inhibitor concentration, 57% inhibition at 1 microM inhibitor concentration, below 10% inhibition at 0.25 microM inhibitor concentration); 5-chloropyridin-3-yl 2-methylbenzoate (82% inhibition at 10 microM inhibitor concentration); 5-chloropyridin-3-yl 2-naphthoate (23% inhibition at 10 microM inhibitor concentration, 35% inhibition at 1 microM inhibitor concentration); 5-chloropyridin-3-yl 2-nitrobenzoate (above 90% inhibition at 10 microM inhibitor concentration, 24% inhibition at 1 microM inhibitor concentration); 5-chloropyridin-3-yl 2-oxo-2H-chromene-3-carboxylate (75% inhibition at 10 microM inhibitor concentration)
Inhibitors (-): 5-chloropyridin-3-yl 3,4-dimethoxybenzoate (59% inhibition at 10 microM inhibitor concentration); 5-chloropyridin-3-yl 3-acetoxybenzoate (above 90% inhibition at 10 microM inhibitor concentration, 27% inhibition at 1 microM inhibitor concentration); 5-chloropyridin-3-yl 3-chlorobenzoate (29% inhibition at 10 microM inhibitor concentration, 50% inhibition at 1 microM inhibitor concentration); 5-chloropyridin-3-yl 3-methylbenzoate (63% inhibition at 10 microM inhibitor concentration, 32% inhibition at 1 microM inhibitor concentration); 5-chloropyridin-3-yl 3-methylthiophene-2-carboxylate (below 10% inhibition at 10 microM inhibitor concentration); 5-chloropyridin-3-yl 4-(diethylamino)benzoate (64% inhibition at 10 microM inhibitor concentration); 5-chloropyridin-3-yl 4-(dimethylamino)benzoate (above 90% inhibition at 10 microM inhibitor concentration, above 90% inhibition at 1 microM inhibitor concentration, 20% inhibition at 0.25 microM inhibitor concentration); 5-chloropyridin-3-yl 4-(methylamino)benzoate (82% inhibition at 10 microM inhibitor concentration, below 10% inhibition at 1 microM inhibitor concentration); 5-chloropyridin-3-yl 4-aminobenzoate (above 90% inhibition at 10 microM inhibitor concentration, 26% inhibition at 1 microM inhibitor concentration); 5-chloropyridin-3-yl 4-chloro-2-hydroxybenzoate (above 90% inhibition at 10 microM inhibitor concentration, 59% inhibition at 1 microM inhibitor concentration, 10% inhibition at 0.25 microM inhibitor concentration); 5-chloropyridin-3-yl 4-fluorobenzoate (above 90% inhibition at 10 microM inhibitor concentration, 45% inhibition at 1 microM inhibitor concentration); 5-chloropyridin-3-yl 4-hydroxy-7-(trifluoromethyl)quinoline-3-carboxylate (below 10% inhibition at 10 microM inhibitor concentration); 5-chloropyridin-3-yl 4-methoxybenzoate (85% inhibition at 10 microM inhibitor concentration; above 90% inhibition at 10 microM inhibitor concentration, 50% inhibition at 1 microM inhibitor concentration); 5-chloropyridin-3-yl 4-methylbenzoate (77% inhibition at 10 microM inhibitor concentration, 70% inhibition at 1 microM inhibitor concentration); 5-chloropyridin-3-yl 4-sulfamoylbenzoate (64% inhibition at 10 microM inhibitor concentration, 57% inhibition at 1 microM inhibitor concentration, below 10% inhibition at 0.25 microM inhibitor concentration); 5-chloropyridin-3-yl 5-(2-(trifluoromethyl)phenyl)furan-2-carboxylate (above 90% inhibition at 10 microM inhibitor concentration, below 10% inhibition at 0.25 microM inhibitor concentration); 5-chloropyridin-3-yl 5-(2-chloro-5-(trifluoromethyl)phenyl)furan-2-carboxylate (76% inhibition at 10 microM inhibitor concentration, 36% inhibition at 1 microM inhibitor concentration); 5-chloropyridin-3-yl 5-(2-nitrophenyl)furan-2-carboxylate (37% inhibition at 10 microM inhibitor concentration); 5-chloropyridin-3-yl 5-(3-nitrophenyl)furan-2-carboxylate (Inhibition not detected at 10 microM, 1 microM and 0.25 microM inhibitor concentration); 5-chloropyridin-3-yl 5-(4-chloro-2-nitrophenyl)furan-2-carboxylate (40% inhibition at 10 microM inhibitor concentration); 5-chloropyridin-3-yl 5-(4-chlorophenyl)furan-2-carboxylate (above 90% inhibition at 10 microM inhibitor concentration, 36% inhibition at 0.25 microM inhibitor concentration); 5-chloropyridin-3-yl 5-bromofuran-2-carboxylate (above 90% inhibition at 10 microM inhibitor concentration, 54% inhibition at 0.25 microM inhibitor concentration); 5-chloropyridin-3-yl 5-methyl-3-phenylisoxazole-4-carboxylate (below 10% inhibition at 10 microM inhibitor concentration, below 10% inhibition at 0.25 microM inhibitor concentration); 5-chloropyridin-3-yl 5-methylthiophene-2-carboxylate (above 90% inhibition at 10 microM inhibitor concentration, 24% inhibition at 0.25 microM inhibitor concentration); 5-chloropyridin-3-yl 5-nitro-1H-pyrazole-3-carboxylate (54% inhibition at 10 microM inhibitor concentration, 69% inhibition at 1 microM inhibitor concentration, 53% inhibition at 0.25 microM inhibitor concentration)
Inhibitors (-): 5-chloropyridin-3-yl benzoate (above 90% inhibition at 10 microM inhibitor concentration, above 90% inhibition at 1 microM inhibitor concentration, below 10% inhibition at 0.25 microM inhibitor concentration); 5-chloropyridin-3-yl benzo[d]thiazole-6-carboxylate (74% inhibition at 10 microM inhibitor concentration, 54% inhibition at 1 microM inhibitor concentration, 27% inhibition at 0.25 microM inhibitor concentration); 5-chloropyridin-3-yl benzo[d][1,3]dioxole-5-carboxylate (above 90% inhibition at 10 microM inhibitor concentration, 11% inhibition at 1 microM inhibitor concentration); 5-chloropyridin-3-yl biphenyl-4-carboxylate (39% inhibition at 10 microM inhibitor concentration, 23% inhibition at 1 microM inhibitor concentration); 5-chloropyridin-3-yl cinnamate (above 90% inhibition at 10 microM inhibitor concentration, 53% inhibition at 1 microM inhibitor concentration); 5-chloropyridin-3-yl cyclohexanecarboxylate (81% inhibition at 10 microM inhibitor concentration, 32% inhibition at 1 microM inhibitor concentration); 5-chloropyridin-3-yl furan-2-carboxylate (above 90% inhibition at 10 microM inhibitor concentration, above 90%% inhibition at 1 microM inhibitor concentration, 49% inhibition at 0.25 microM inhibitor concentration); 5-chloropyridin-3-yl furan-3-carboxylate (above 90% inhibition at 10 microM inhibitor concentration); 5-chloropyridin-3-yl isonicotinate (37% inhibition at 10 microM inhibitor concentration, 34% inhibition at 1 microM inhibitor concentration); 5-chloropyridin-3-yl pyrazine-2-carboxylate (22% inhibition at 10 microM inhibitor concentration); 5-chloropyridin-3-yl thiophene-2-carboxylate (93% inhibition at 10 microM inhibitor concentration; above 90% inhibition at 10 microM inhibitor concentration, above 90% inhibition at 1 microM inhibitor concentration, 50% inhibition at 0.25 microM inhibitor concentration); 5-methylpyridin-2-yl thiophene-2-carboxylate (12% inhibition at 10 microM inhibitor concentration); 6-chloropyridin-2-yl thiophene-2-carboxylate (16% inhibition at 10 microM inhibitor concentration); 6-chloropyridin-3-yl 1H-pyrrole-2-carboxylate (92% inhibition at 10 microM inhibitor concentration, below 10% inhibition at 1 microM inhibitor concentration, below 10% inhibition at 0.25 microM inhibitor concentration); 6-chloropyridin-3-yl thiophene-2-carboxylate (25% inhibition at 10 microM inhibitor concentration); 6-methyl-2-nitropyridin-3-yl thiophene-2-carboxylate (14% inhibition at 10 microM inhibitor concentration); 6-methylpyridin-2-yl thiophene-2-carboxylate (91% inhibition at 10 microM inhibitor concentration, below 10% inhibition at 1 microM inhibitor concentration); 6-methylpyridin-3-yl thiophene-2-carboxylate (23% inhibition at 10 microM inhibitor concentration); furan-2-yl pyridine-3-carboxylate (above 90% inhibition at 10 microM inhibitor concentration); N-(2-chloropyridin-3-yl)thiophene-2-carboxamide (below 10% inhibition at 10 microM inhibitor concentration); N-(5-chloropyridin-2-yl)thiophene-2-carboxamide (below 10% inhibition at 10 microM inhibitor concentration); N-(5-fluoropyridin-2-yl)thiophene-2-carboxamide (below 10% inhibition at 10 microM inhibitor concentration); N-(6-chloropyridin-3-yl)thiophene-2-carboxamide (19% inhibition at 10 microM inhibitor concentration); N-pyridin-2-ylthiophene-2-carboxamide (below 10% inhibition at 10 microM inhibitor concentration); N-pyridin-3-ylthiophene-2-carboxamide (below 10% inhibition at 10 microM inhibitor concentration); N-pyridin-3-ylthiophene-2-sulfonamide (below 10% inhibition at 10 microM inhibitor concentration); N-pyridin-4-ylthiophene-2-carboxamide (below 10% inhibition at 10 microM inhibitor concentration); pyridin-2-yl thiophene-2-carboxylate (89% inhibition at 10 microM inhibitor concentration, 8% inhibition at 1 microM inhibitor concentration); pyridin-3-yl thiophene-2-carboxylate (83% inhibition at 10 microM inhibitor concentration, 21% inhibition at 1 microM inhibitor concentration); pyridin-4-yl thiophene-2-carboxylate (below 10% inhibition at 10 microM inhibitor concentration, 10% inhibition at 1 microM inhibitor concentration)
IC50: 0.000053 mM for 5-bromopyridin-3-yl furan-3-carboxylate (0.1 M potassium phosphate, 2 mM EDTA, pH 7.5, 100 nM proteinase, 37°C); 0.00014 mM for (E)-5-chloropyridin-3-yl 3-(furan-2-yl)acrylate (0.1 M potassium phosphate, 2 mM EDTA, pH 7.5, 100 nM proteinase, 37°C); 0.00025 mM for 5-chloropyridin-3-yl 5-nitro-1H-pyrazole-3-carboxylate (0.1 M potassium phosphate, 2 mM EDTA, pH 7.5, 100 nM proteinase, 37°C); 0.000338 mM for 5-chloropyridin-3-yl furan-2-carboxylate (0.1 M potassium phosphate, 2 mM EDTA, pH 7.5, 100 nM proteinase, 37°C); 0.00047 mM for 5-chloropyridin-3-yl thiophene-2-carboxylate (0.1 M potassium phosphate, 2 mM EDTA, pH 7.5, 100 nM proteinase, 37°C); 0.0012 mM for 5-chloropyridin-3-yl 5-bromofuran-2-carboxylate (0.1 M potassium phosphate, 2 mM EDTA, pH 7.5, 100 nM proteinase, 37°C)
KM: 0.00012 mM for 5-bromopyridin-3-yl furan-3-carboxylate; 0.00018 mM for (E)-5-chloropyridin-3-yl 3-(furan-2-yl)acrylate; 0.00024 mM for 5-chloropyridin-3-yl furan-2-carboxylate
kcat: 0.00025 s-1 for (E)-5-chloropyridin-3-yl 3-(furan-2-yl)acrylate; 0.0011 s-1 for 5-chloropyridin-3-yl furan-2-carboxylate; 0.00119 s-1 for 5-bromopyridin-3-yl furan-3-carboxylate
Variants: C24S (substitution of the non-essential surface cysteine residue in the C24S variant prevents intermolecular disulfide bond formation)
Molecular weight: 23880 Da (wild type 3C proteinase, determined by MALDI-TOF mass spectrometry); 23970 Da (wild type 3C proteinase in complex with inhibitor compound 24, determined by MALDI-TOF mass spectrometry)
pH optimum: 7.5 (assay at)
Temperature optimum: 37 °C (assay at)
Cloning: the 3Cpro mutant is produced heterologously using Escherichia coli BL21(DE3) pLysS containing pHAV-3CEX
Purification: recombinant enzyme is purified by ion exchange chromatography

Kuo, C.J.; Shie, J.J.; Fang, J.M.; Yen, G.R.; Hsu, J.T.; Liu, H.G.; Tseng, S.N.; Chang, S.C.; Lee, C.Y.; Shih, S.R.; Liang, P.H. Design, synthesis, and evaluation of 3C protease inhibitors as anti-enterovirus 71 agents (2008), Bioorg. Med. Chem., 16, 7388-7398.
Organisms: enterovirus
Natural substrates and products: chymotrypsin-like protease is required for viral replication
Substrates and products: 4-(4-dimethylaminophenylazo)benzoic acid-KTSAVLQSGFRKME-5-[(2-aminoethyl)amino]naphthalene-1-sulfonic acid + H2O -> 4-(4-dimethylaminophenylazo)benzoic acid-KTSAVLQ + SGFRKME-5-[(2-aminoethyl)amino]naphthalene-1-sulfonic acid (fluorogenic substrate); DEAMEQGVSDYI + H2O -> DEAMEQ + GVSDYI; IEALFQGPPKFR + H2O -> IEALFQ + GPPKFR; QTGTIQGDRVAD + H2O -> QTGTIQ + GDRVAD; RQAVTQGFPTEL + H2O -> RQAVTQ + GFPTEL; TSAVLQSGFRKM + H2O -> TSAVLQ + SGFRKM; YFCSEQGEIQWN + H2O -> YFCSEQ + GEIQWN
Inhibitors (-): ethyl 4-[2-(4-cinnamoyl)amino-1-oxo-3-phenyl]propylamino-5-(2-oxo-3-pyrrolidyl)-2-pentenoate; ethyl 4-[2-(tert-butoxycarbonyl)amino-1-oxo-3-phenyl]propylamino-5-(2-oxo-3-pyrrolidyl)-2-pentenoate; ethyl 4-[2-[3,4-(methylenedioxy)cinnamoyl]amino-1-oxo-3-phenyl]propylamino-5-(2-oxo-3-pyrrolidyl)-2-pentenoate; ethyl 4-[2-[4-(dimethylamino)cinnamoyl]amino-1-oxo-3-phenyl]propyl-amino-5-(2-oxo-3-pyrrolidyl)-2-pentenoate; N-{(2S)-1-oxo-3-[(3S)-2-oxopyrrolidin-3-yl]propan-2-yl}-Nalpha-[(2E)-3-phenylprop-2-enoyl]-L-phenylalaninamide; Nalpha-[(2E)-3-(1,3-benzodioxol-5-yl)prop-2-enoyl]-N-{(2S)-1-oxo-3-[(3S)-2-oxopyrrolidin-3-yl]propan-2-yl}-L-phenylalaninamide; Nalpha-[(2E)-3-(4-chloro-2-fluorophenyl)prop-2-enoyl]-N-{(2S)-1-oxo-3-[(3S)-2-oxopyrrolidin-3-yl]propan-2-yl}-L-phenylalaninamide; Nalpha-[(2E)-3-(4-methylphenyl)prop-2-enoyl]-N-{(2S)-1-oxo-3-[(3S)-2-oxopyrrolidin-3-yl]propan-2-yl}-L-phenylalaninamide; Nalpha-[(2E)-4-(5-methyl-1,2-oxazol-3-yl)but-2-enoyl]-N-{(2S)-1-oxo-3-[(3S)-2-oxopyrrolidin-3-yl]propan-2-yl}-L-phenylalaninamide; Nalpha-[(benzyloxy)carbonyl]-N-{(2S)-1-oxo-3-[(3S)-2-oxopyrrolidin-3-yl]propan-2-yl}-L-phenylalaninamide; Nalpha-{(2E)-3-[4-(dimethylamino)phenyl]prop-2-enoyl}-N-{(2S)-1-oxo-3-[(3S)-2-oxopyrrolidin-3-yl]propan-2-yl}-L-phenylalaninamide
IC50: for Nalpha-[(2E)-3-(4-chloro-2-fluorophenyl)prop-2-enoyl]-N-{(2S)-1-oxo-3-[(3S)-2-oxopyrrolidin-3-yl]propan-2-yl}-L-phenylalaninamide (concentration required to reduce the virus-induced cell death by 50% relative to the virus control is 0.007 microM); for 2-[2-[4-(dimethylamino)cinnamoyl]amino-1-oxo-3-phenyl]propyl amino-3-(2-oxo-3-pyrrolidyl)-propan-1-al (concentration required to reduce the virus-induced cell death by 50% relative to the virus control is 0.018 microM); for Nalpha-[(2E)-3-(4-methylphenyl)prop-2-enoyl]-N-{(2S)-1-oxo-3-[(3S)-2-oxopyrrolidin-3-yl]propan-2-yl}-L-phenylalaninamide (concentration required to reduce the virus-induced cell death by 50% relative to the virus control is 0.026 microM); for Nalpha-[(benzyloxy)carbonyl]-N-{(2S)-1-oxo-3-[(3S)-2-oxopyrrolidin-3-yl]propan-2-yl}-L-phenylalaninamide (concentration required to reduce the virus-induced cell death by 50% relative to the virus control is 0.031 microM); for N-{(2S)-1-oxo-3-[(3S)-2-oxopyrrolidin-3-yl]propan-2-yl}-Nalpha-[(2E)-3-phenylprop-2-enoyl]-L-phenylalaninamide (concentration required to reduce the virus-induced cell death by 50% relative to the virus control is 0.096 microM); for 2-(2-[3,4-(methylenedioxy)cinnamoyl]amino-1-oxo-3-phenyl)propyl amino-3-(2-oxo-3-pyrrolidyl)-propan-1-al (concentration required to reduce the virus-induced cell death by 50% relative to the virus control is 0.16 microM); for Nalpha-[(2E)-4-(5-methyl-1,2-oxazol-3-yl)but-2-enoyl]-N-{(2S)-1-oxo-3-[(3S)-2-oxopyrrolidin-3-yl]propan-2-yl}-L-phenylalaninamide (concentration required to reduce the virus-induced cell death by 50% relative to the virus control is 0.94 microM); for ethyl 4-[2-(4-cinnamoyl)amino-1-oxo-3-phenyl]propylamino-5-(2-oxo-3-pyrrolidyl)-2-pentenoate (concentration required to reduce the virus-induced cell death by 50% relative to the virus control is 1.3 microM); for ethyl 4-[2-[3,4-(methylenedioxy)cinnamoyl]amino-1-oxo-3-phenyl]propylamino-5-(2-oxo-3-pyrrolidyl)-2-pentenoate (concentration required to reduce the virus-induced cell death by 50% relative to the virus control is 1.8 microM); for ethyl 4-[2-[4-(dimethylamino)cinnamoyl]amino-1-oxo-3-phenyl]propyl-amino-5-(2-oxo-3-pyrrolidyl)-2-pentenoate (concentration required to reduce the virus-induced cell death by 50% relative to the virus control is 2.9 microM); for ethyl 4-[2-(tert-butoxycarbonyl)amino-1-oxo-3-phenyl]propylamino-5-(2-oxo-3-pyrrolidyl)-2-pentenoate (concentration required to reduce the virus-induced cell death by 50% relative to the virus control is above 20 microM); for ethyl 4-[2-(tert-butoxycarbonyl)amino-1-oxo-3-phenyl]propylamino-5-(2-oxo-3-pyrrolidyl)-2-pentenoate (IC50 value is above 0.02 mM); for Nalpha-[(benzyloxy)carbonyl]-N-{(2S)-1-oxo-3-[(3S)-2-oxopyrrolidin-3-yl]propan-2-yl}-L-phenylalaninamide (IC50 value is below 0.5 microM); for N-{(2S)-1-oxo-3-[(3S)-2-oxopyrrolidin-3-yl]propan-2-yl}-Nalpha-[(2E)-3-phenylprop-2-enoyl]-L-phenylalaninamide (IC50 value is below 0.5 microM); for Nalpha-[(2E)-3-(4-methylphenyl)prop-2-enoyl]-N-{(2S)-1-oxo-3-[(3S)-2-oxopyrrolidin-3-yl]propan-2-yl}-L-phenylalaninamide (IC50 value is below 0.5 microM); for Nalpha-[(2E)-3-(4-chloro-2-fluorophenyl)prop-2-enoyl]-N-{(2S)-1-oxo-3-[(3S)-2-oxopyrrolidin-3-yl]propan-2-yl}-L-phenylalaninamide (IC50 value is below 0.5 microM); for Nalpha-[(2E)-4-(5-methyl-1,2-oxazol-3-yl)but-2-enoyl]-N-{(2S)-1-oxo-3-[(3S)-2-oxopyrrolidin-3-yl]propan-2-yl}-L-phenylalaninamide (IC50 value is below 0.5 microM); for Nalpha-[(2E)-3-(1,3-benzodioxol-5-yl)prop-2-enoyl]-N-{(2S)-1-oxo-3-[(3S)-2-oxopyrrolidin-3-yl]propan-2-yl}-L-phenylalaninamide (IC50 value is below 0.5 microM); for Nalpha-{(2E)-3-[4-(dimethylamino)phenyl]prop-2-enoyl}-N-{(2S)-1-oxo-3-[(3S)-2-oxopyrrolidin-3-yl]propan-2-yl}-L-phenylalaninamide (IC50 value is below 0.5 microM); 0.0082 mM for ethyl 4-[2-[4-(dimethylamino)cinnamoyl]amino-1-oxo-3-phenyl]propyl-amino-5-(2-oxo-3-pyrrolidyl)-2-pentenoate; 0.01 mM for ethyl 4-[2-(4-cinnamoyl)amino-1-oxo-3-phenyl]propylamino-5-(2-oxo-3-pyrrolidyl)-2-pentenoate
IC50: 0.0106 mM for ethyl 4[2-[3,4-(methylenedioxy)cinnamoyl]amino-1-oxo-3-phenyl]propylamino-5-(2-oxo-3-pyrrolidyl)-2-pentenoate
KM: 0.0058 mM for 4-(4-dimethylaminophenylazo)benzoic acid-KTSAVLQSGFRKME-5-[(2-aminoethyl)amino]naphthalene-1-sulfonic acid
kcat: 27 s-1 for 4-(4-dimethylaminophenylazo)benzoic acid-KTSAVLQSGFRKME-5-[(2-aminoethyl)amino]naphthalene-1-sulfonic acid
Specific activity: EV71 3C protease shows substantially better activity (60fold) against the substrate peptide TSAVLQSGFRKM compared to other tested substrates
pH optimum: 6.5 (assay at)
Temperature optimum: 25 °C (assay at)
Cloning: expressed with pET16b vector contained a N- or C-terminal hexa-His tag in Escherichia coli, protease with a C-terminus His-tag has specific activity equal to that of the tag-free enzyme, but the enzyme with N-terminal His-tag displays 10fold lower activity, indicating that additional N-terminal amino acids interfered with the protease activity
Purification: recombinant enzymes are purified by using a Ni-NTA column
Application: drug development (3C protease inhibitors as anti-enterovirus anti-EV71 agents)

Shen, M.; Reitman, Z.J.; Zhao, Y.; Moustafa, I.; Wang, Q.; Arnold, J.J.; Pathak, H.B.; Cameron, C.E. Picornavirus genome replication: identification of the surface of the poliovirus (PV) 3C dimer that interacts with PV 3Dpol during VPg uridylylation and construction of a structural model for the PV 3C2-3Dpol complex (2008), J. Biol. Chem., 283, 875-888.
Organisms: picornaviridae
Natural substrates and products: 3C protein and 3C-containing precursor proteins play roles in the virus lifecycle before, during and after RNA synthesis, enzyme has uridylylation activity on Vpg peptide
Specific activity: uridylylation efficiency for soluble 3C mutants is determined. 3C mutants D5A, E45A, E71A and E96A/D99A exhibit at least a 2fold reduction in Vpg peptide uridylylation. Mutants E24A and D50A exhibit an increase in Vpg peptide uridylylation on the order of 2fold greater than wild type 3C. Other mutants do not exhibit a substantial difference (2fold or greater) in Vpg peptide uridylylation activity relative to wild type
Source tissue: infected cell
Variants: D32A (the specific infectivity is equivalent to wild type RNA in transfected HeLa cells); D50A (the specific infectivity is equivalent to wild type RNA in transfected HeLa cells); D58A/E63A (the specific infectivity is equivalent to wild type RNA in transfected HeLa cells); D5A (the specific infectivity is equivalent to wild type RNA in transfected HeLa cells); D64A (infectious virus can not be recovered from three of the mutated RNA in transfected HeLa cells); D85A (infectious virus can not be recovered from three of the mutated RNA in transfected HeLa cells); E121A (the specific infectivity is equivalent to wild type RNA in transfected HeLa cells); E24A (the specific infectivity is reduced by 100fold relative to wild type RNA in transfected HeLa cells); E45A (the specific infectivity is equivalent to wild type RNA in transfected HeLa cells); E53A/E55A (the specific infectivity is equivalent to wild type RNA in transfected HeLa cells); E71A (infectious virus can not be recovered from three of the mutated RNA in transfected HeLa cells); E81A (the specific infectivity is equivalent to wild type RNA in transfected HeLa cells); E96A/D99A (the specific infectivity is reduced by 100fold relative to wild type RNA in transfected HeLa cells)
Subunits: dimer (3C dimer interacts with 3Dpol)
Cloning: expression of 3C mutants in Escherichia coli
Purification: soluble mutant proteins are purified to greater than 80% purity in a single step by using a nickel nitrilotriacetic acid agarose spin column

Enzyme: EC 3.4.22.28: picornain 3C.
Bjorndahl 2007, Protein: serotype 14
Bjorndahl 2007, Names used: 3C protease
Wanga 2007, Protein: serotype 14
Wanga 2007, Names used: 3C protease; 3Cpro
Curry 2006, Names used: 3C protease; 3Cpro (3Cpro from foot-and-mouth disease is unusual among 3C proteases in being able to cleave sequences with P1-Gln or P1-Glu)
Soderholm 2006, Names used: 3C protease; nonstructural 3 protease; NS3 protease
Yin 2006, Names used: 3C protease
Sweeney 2007, Names used: 3C protease [Foot-and-mouth disease virus]; 3Cpro (a chymotrypsin-like cysteine protease) [Foot-and-mouth disease virus]
Zheng 2006, Names used: 3C protease [Foot-and-mouth disease virus]
Maugeri 2008, Names used: 3CP; protease 3C
Huitema 2008, Names used: 3C proteinase; 3Cpro
Kuo 2008, Names used: 3C protease
Shen 2008, Names used: 3C protease